Compound: Patellamide B
KEGG compound C15736

[Properties]
- Formula: C38H48N8O6S2
- Exact mass: 776.3138
- Mol weight: 776.9677
- Organism: Symbiont of L.patella

[Cross-references]
- CAS: 81098-23-9
- PubChem: 47205062
- ChEBI: 80065
- KNApSAcK: C00028808
- NIKKAJI: J674.660H
